Reaction: (S)-3-Hydroxyoctanoyl-CoA <-> H2O + trans-Oct-2-enoyl-CoA (SABIO-RK)
Pathways: Fatty acid elongation; Fatty acid metabolism; Metabolic pathways
KEGG Reaction: R04746
MetaNetX Reaction: MNXR153434
Rhea Reaction: 31199

Bos taurus: enoyl-CoA hydratase (EC 4.2.1.17), ECHS1 (Q58DM8). Source: Enoyl coenzyme A hydratase (crotonase). Catalytic properties of crotonase and its possible regulatory role in fatty acid oxidation (PMID 5057465).
  - H2O + trans-Oct-2-enoyl-CoA => (S)-3-Hydroxyoctanoyl-CoA; rate law Michaelis-Menten; pH 7.5, 25 °C; Vmax 1392 mol s^-1 mol^-1, Km(trans-Oct-2-enoyl-CoA) 0.00028 M, concentration(unknown compound) 2e-06 to 2e-05 mg/ml, concentration(trans-Oct-2-enoyl-CoA) 0 to 0.0006 M
  - H2O + trans-Oct-2-enoyl-CoA => (S)-3-Hydroxyoctanoyl-CoA; inhibited by Crotonoyl-CoA; rate law Inhibition; pH 7.5, 25 °C; concentration(unknown compound) 2e-06 to 2e-05 mg/ml, Ki(Crotonoyl-CoA) 2e-05 M, concentration(Crotonoyl-CoA) 0 to 4.5e-05 M, concentration(trans-Oct-2-enoyl-CoA) 0 to 0.0006 M
Homo sapiens: enoyl-CoA hydratase (EC 4.2.1.17), ECHS1 (P30084). Source: Purification and properties of human D-3-hydroxyacyl-CoA dehydratase: medium-chain enoyl-CoA hydratase is D-3-hydroxyacyl-CoA dehydratase (PMID 8902629).
  - trans-Oct-2-enoyl-CoA + H2O => (S)-3-Hydroxyoctanoyl-CoA; tissue liver; rate law Michaelis-Menten; pH 7.5, 30 °C; concentration(trans-Oct-2-enoyl-CoA) 0 to 0.0001 M, Vmax 0.006667 mol s^-1 g^-1, Km(trans-Oct-2-enoyl-CoA) 9e-06 M
Homo sapiens: enoyl-CoA hydratase (EC 4.2.1.17), HADHA (P40939). Source: Human liver long-chain 3-hydroxyacyl-coenzyme A dehydrogenase is a multifunctional membrane-bound beta-oxidation enzyme of mitochondria (PMID 1550553).
  - H2O + trans-Oct-2-enoyl-CoA => (S)-3-Hydroxyoctanoyl-CoA; tissue liver
Homo sapiens: enoyl-CoA hydratase (EC 4.2.1.17), HADHA (P40939). Source: Purification and properties of human D-3-hydroxyacyl-CoA dehydratase: medium-chain enoyl-CoA hydratase is D-3-hydroxyacyl-CoA dehydratase (PMID 8902629).
  - H2O + trans-Oct-2-enoyl-CoA => (S)-3-Hydroxyoctanoyl-CoA; tissue liver; rate law Michaelis-Menten; pH 7.5, 30 °C; Km(trans-Oct-2-enoyl-CoA) 3e-05 M, Vmax 0.0008833 mol s^-1 g^-1, concentration(trans-Oct-2-enoyl-CoA) 0 to 0.0001 M
Homo sapiens: enoyl-CoA hydratase (EC 4.2.1.17), EHHADH (Q08426). Source: Purification and properties of human D-3-hydroxyacyl-CoA dehydratase: medium-chain enoyl-CoA hydratase is D-3-hydroxyacyl-CoA dehydratase (PMID 8902629).
  - H2O + trans-Oct-2-enoyl-CoA => (S)-3-Hydroxyoctanoyl-CoA; tissue liver; rate law Michaelis-Menten; pH 7.5, 30 °C; concentration(trans-Oct-2-enoyl-CoA) 0 to 0.0001 M, Km(trans-Oct-2-enoyl-CoA) 2.5e-05 M, Vmax 0.008333 mol s^-1 g^-1